FO synthase
KEGG ortholog K11779
Symbol: fbiC
EC: 2.5.1.147, 4.3.1.32

## Reactions catalysed
  5-Amino-6-(1-D-ribitylamino)uracil + L-Tyrosine + S-Adenosyl-L-methionine <=> 5-Amino-5-(4-hydroxybenzyl)-6-(D-ribitylimino)-5,6-dihydrouracil + Iminoglycine + L-Methionine + 5'-Deoxyadenosine (R12161)
  5-Amino-5-(4-hydroxybenzyl)-6-(D-ribitylimino)-5,6-dihydrouracil + S-Adenosyl-L-methionine <=> 7,8-Didemethyl-8-hydroxy-5-deazariboflavin + Ammonia + L-Methionine + 5'-Deoxyadenosine (R12162)

## Pathways
  Methane metabolism (map00680)
  Metabolic pathways (map01100)
  Microbial metabolism in diverse environments (map01120)

## Functional classification
  Enzymes > 2. Transferases > 2.5  Transferring alkyl or aryl groups, other than methyl groups > 2.5.1  Transferring alkyl or aryl groups, other than methyl groups (only sub-subclass identified to date) > 2.5.1.147  5-amino-6-(D-ribitylamino)uracil---L-tyrosine 4-hydroxyphenyl transferase
  Enzymes > 4. Lyases > 4.3  Carbon-nitrogen lyases > 4.3.1  Ammonia-lyases > 4.3.1.32  7,8-didemethyl-8-hydroxy-5-deazariboflavin synthase

## Genes in model organisms
  Mycobacterium tuberculosis H37Rv: fbiC

## Cross-references
  COG: COG1060
  GO: 0044689

## References
  Choi KP et al. Demonstration that fbiC is required by Mycobacterium bovis BCG for coenzyme F(420) and FO biosynthesis. J Bacteriol 184:2420-8 (2002) doi:10.1128/JB.184.9.2420-2428.2002
